MNXR205689: reaction in the MetaNetX namespace

Reaction: Protein-Tyrosine (MNXM1563718) + 2 H(+) (MNXM1) + phosphate (MNXM9) = Protein Tyrosine Phosphate (MNXM1563727) + H2O (WATER)
Mass and charge balanced.
Compounds:
- Protein-Tyrosine (MNXM1563718; vmhM:M00206), C10H10N2O3*2, charge 0, SMILES [*]NC(=O)[C@H](CC1=CC=C(O)C=C1)NC([*])=O
- H(+) (MNXM1; mnx:PROTON), H, charge 1, SMILES [H+]
- phosphate (MNXM9; chebi:43474), HO4P, charge -2, SMILES [H]OP(=O)([O-])[O-]
- Protein Tyrosine Phosphate (MNXM1563727; vmhM:M00218), C10H11N2O6P*2, charge 0, SMILES [*]NC(=O)[C@H](CC1=CC=C(OP(=O)(O)O)C=C1)NC([*])=O
- H2O (WATER; mnx:WATER), H2O, charge 0, SMILES [H]O[H]

The same reaction in each source database:
- VMH HMR_7618: Water + Protein Tyrosine Phosphate => hydrogenphosphate + Protein-Tyrosine
